Reaction: NAD+ + cis-Cyclohexane-1,2-diol <-> NADH + H+ + 2-Hydroxycyclohexan-1-one (SABIO-RK)